enabled by ZFTA Hsap PMID:35087169
GO-CAM causal activity model. Organism: Homo sapiens.

Activities:
1. transcription regulator activity, enabled by MCIDAS [PMID 35087169]
   input: ZFTA [PMID 35087169]
   occurs in: nucleus [PMID 35087169]
   part of: positive regulation of DNA-templated transcription [PMID 35087169]
Other statements:
- ZFTA (located in nucleus) [PMID 35087169]

Gene products: MCIDAS, ZFTA